# Protein kinase C, eta (gene PRKCH, UniProt Q0P5H4, BMDBP01170)

Organism: Bos taurus
Type: enzyme
General function: Involved in ATP binding
Specific function: Calcium-independent, phospholipid- and diacylglycerol (DAG)-dependent serine/threonine-protein kinase that is involved in the regulation of cell differentiation in keratinocytes and pre-B cell receptor, mediates regulation of epithelial tight junction integrity and foam cell formation, and is required for glioblastoma proliferation and apoptosis prevention in MCF-7 cells. In keratinocytes, binds and activates the tyrosine kinase FYN, which in turn blocks epidermal growth factor receptor (EGFR) signaling and leads to keratinocyte growth arrest and differentiation. Associates with the cyclin CCNE1-CDK2-CDKN1B complex and inhibits CDK2 kinase activity, leading to RB1 dephosphorylation and thereby G1 arrest in keratinocytes. In association with RALA activates actin depolymerization, which is necessary for keratinocyte differentiation. In the pre-B cell receptor signaling, functions downstream of BLNK by up-regulating IRF4, which in turn activates L chain gene rearrangement. Regulates epithelial tight junctions (TJs) by phosphorylating occludin (OCLN) on threonine residues, which is necessary for the assembly and maintenance of TJs. In association with PLD2 and via TLR4 signaling, is involved in lipopolysaccharide (LPS)-induced RGS2 down-regulation and foam cell formation. Upon PMA stimulation, mediates glioblastoma cell proliferation by activating the mTOR pathway, the PI3K/AKT pathway and the ERK1-dependent phosphorylation of ELK1. Involved in the protection of glioblastoma cells from irradiation-induced apoptosis by preventing caspase-9 activation. In camptothecin-treated MCF-7 cells, regulates NF-kappa-B upstream signaling by activating IKBKB, and confers protection against DNA damage-induced apoptosis.

## Associated metabolites
ADP